Cct7 (MGI:MGI:107184)
Organism: Mus musculus
Type: Gene Ontology causal activity model

Annotated activities:
- Cct7 has identical protein binding; input Cct7 [PMID 11591653]
- Cct7 acts causally upstream of or within binding of sperm to zona pellucida [PMID 21880732]
- Cct7 has protein binding; input Znrd2 [PMID 11591653]
Other statements:
- Cct7 (located in cell body (part of sperm)) [PMID 21880732]
- Cct7 (located in mitochondrion) [PMID 18614015]
- Cct7 (part of chaperonin-containing T-complex) [PMID 7828721]
- PR:000035460 (part of zona pellucida receptor complex) [PMID 21880732]